Procaterol
Macaca fascicularis, Comparative Toxicogenomics Database, MeSH D017265

Effects on cell and tissue processes:
- Procaterol results in increased lipid catabolic process, in Adipose Tissue, Brown, Adipocytes, Brown (PMID 9024225)
